Relations of Homo sapiens trans-1,2-dithiane-4,5-diol in Recon X, through Pathway Commons
The pairs below are inferred automatically from reactions and complexes. Any citations are for those, not for the pair itself.

trans-1,2-dithiane-4,5-diol is produced from 1,4-dithiothreitol [PMID 10692412]; selenocysteine [PMID 10692412].